TEX13B (Homo sapiens): relations recorded in Comparative Toxicogenomics Database

TEX13B is affected by Resveratrol [PMID 23557933]; aflatoxin B1 [PMID 27153756, 30157460]; benzo[a]pyrene [PMID 27901495, 30157460]; diazinon [PMID 22964155]; hydroquinone O-beta-D-glucopyranoside [PMID 17103032].